Tetrachlorodibenzodioxin
Phoca largha, Comparative Toxicogenomics Database, MeSH D013749

Tetrachlorodibenzodioxin results in increased activity of protein:
- CYP1A1 (PMID 11951954)

Tetrachlorodibenzodioxin results in increased expression of protein:
- CYP1A1 (PMID 11951954)
